# lupeol synthase
KEGG ortholog K20659
Symbol: LUS
EC: 5.4.99.41

[Reactions catalysed]
* (S)-2,3-Epoxysqualene <=> Lupeol (R06466)

[Pathways]
* Sesquiterpenoid and triterpenoid biosynthesis (map00909)
* Biosynthesis of secondary metabolites (map01110)

[Functional classification]
* Enzymes > 5. Isomerases > 5.4  Intramolecular transferases > 5.4.99  Transferring other groups > 5.4.99.41  lupeol synthase

[Cross-references]
* COG: COG1657
* GO: 0042299

[References]
* Hayashi H et al. Differential expression of three oxidosqualene cyclase mRNAs in Glycyrrhiza glabra. Biol Pharm Bull 27:1086-92 (2004) doi:10.1248/bpb.27.1086
